retinol biosynthesis

Organisms with evidence: Homo sapiens
Source: MetaCyc
The source copy stores no step order; order and directions below are inferred from shared metabolites.

Reaction steps:
1. β-carotene + oxygen => 2 all-trans-retinal (EC 1.13.11.63; RXN-13374)
   enzyme: β,β-carotene 15,15'-dioxygenase [Homo sapiens], encoded by BCO1 (Q9HAY6); cofactors: Fe2+
   enzyme: β-carotene 15,15'-dioxygenase [uncultured marine bacterium 66A03], encoded by blh (Q4PNI0); cofactors: Fe2+
   enzyme: β-carotene 15,15′-dioxygenase [Gallus gallus], encoded by BCO1 (Q9I993); cofactors: Fe2+
2. all-trans-retinal + NADPH + H+ <=> all-trans-retinol + NADP+ (EC 1.1.1.300; RXN-10841)
   enzyme: all-trans-retinol dehydrogenase [Homo sapiens], encoded by RDH12 (Q96NR8), RDH10 (UNQ9375/PRO34191), DHRS9 (UNQ835/PRO1773), RDH12 (Q8TAW6)
   enzyme: NADP-retinol dehydrogenase [Homo sapiens], encoded by DHRS3 (UNQ2424/PRO4983); located in membrane
   enzyme: all-trans-retinol dehydrogenase (NADP) [Homo sapiens], encoded by RDH8 (Q9NYR8); located in plasma membrane (sensu Animalia)
   enzyme: all-trans-retinol dehydrogenase (NADP) [Homo sapiens], encoded by RDH11 (CGI-82); located in endoplasmic reticulum membrane
3. a dietary all-trans-retinyl ester + H2O => all-trans-retinol + a fatty acid + H+ (EC 3.1.1.3; RXN-12579)
   enzyme: TriacylGlycerol Lipase [Saccharomyces cerevisiae], encoded by TGL5 (YOR081C), TGL4 (YKR089C)
   enzyme: all-trans-retinyl ester hydrolase [Homo sapiens], encoded by PNLIP (P16233); located in extracellular space
4. all-trans-retinol + a cellular-retinol-binding protein => an all-trans retinol-[cellular-retinol-binding-protein] (RXN-12548)
   enzyme: cellular retinol-binding protein [Homo sapiens], encoded by RBP1 (P09455), RBP2 (P50120)
   follows step 2, 6, 5
5. an all-trans retinol-[cellular-retinol-binding-protein] + a phosphatidylcholine => a cellular-retinol-binding protein + an all-trans-retinyl ester + a 2-acyl-sn-glycero-3-phosphocholine (EC 2.3.1.135; 2.3.1.135-RXN)
   enzyme: lecithin:all-trans retinol acyltransferase [Homo sapiens], encoded by LRAT (O95237)
6. an all-trans-retinyl ester + H2O => all-trans-retinol + a fatty acid + H+ (EC 3.1.1.1; RXN-12575)
   enzyme: all-trans-retinyl-ester hydrolase [Homo sapiens], encoded by CES1 (P23141); located in extracellular space, endoplasmic reticulum
7. all-trans-retinol + a plasma retinol-binding protein <=> an all-trans-retinol-(plasma-retinol-binding-protein) (RXN-12549)
   enzyme: plasma retinol-binding protein [Homo sapiens], encoded by RBP4 (PRO2222); located in extracellular space
   follows step 2, 3

Genes (16): BCO1, blh, RDH12, DHRS3, RDH8, RDH10, DHRS9, RDH11, TGL5, PNLIP, TGL4, RBP1, RBP2, LRAT, CES1, RBP4

Identifier: PWY-6857
Synonyms: vitamin A biosynthesis; retinal biosynthesis; retinoid biosynthesis
Pathway class: Vitamin A Biosynthesis
Expected taxonomic range: Metazoa
References: PMID 7683727, 18805086, 17495912, 18979213, 15767260, 9932510

Summary:
General Background

Vitamin A is the name given to a family of related compounds from the retinoid group, including all-trans forms such as all-trans-retinol, all-trans-retinal and all-trans-retinoate, cis forms such as 11-cis-retinol, 11-cis-retinal, 9-cis-retinoate and 13-cis-retinoate, and retinyl esters such as all-trans-retinyl palmitate. Structurally, all retinoids possess a β-ionone ring and a polyunsaturated side chain, with either an alcohol, aldehyde, a carboxylic acid group or an ester group. The side chain is composed of two isoprenoid units, with a series of conjugated double bonds which may exist in trans- or cis-configuration.

Vitamin A compounds have many important and diverse functions throughout the body including roles in vision, regulation of cell proliferation and differentiation, growth of bone tissue, immune function, and activation of tumor suppressor genes.

Animals can not synthesize vitamin A de novo and require a dietary supplement. Carnivorous vertebrate animals can obtain it directly from dietary meat, in the form of retinyl-esters. Vegetarian animals produce retinal from one of four carotenoids: all-trans-β-carotene, β-cryptoxanthin, α-carotene, and γ-carotene, which they must obtain from plants or other photosynthetic organisms [PMID 18979213].

11-cis-retinal is a polyene chromophore, and when bound to opsin proteins it forms the chemical basis of animal vision (see pathway the visual cycle I (vertebrates)). Some microorganisms utilize a similar system in which various cis forms of retinal bound to proteins called type 1 rhodopsins allow them to convert light into metabolic energy.

All-trans retinoate is the vitamin A form that mediates the functions required for growth and development. During early embryonic development, retinoate generated in a specific region of the embryo helps determine position along the embryonic anterior/posterior axis by serving as an intercellular signaling molecule that guides development of the posterior portion of the embryo [PMID 18805086]. It acts through Hox genes, which ultimately control anterior/posterior patterning in early developmental stages [PMID 17495912]. In the adult, retinoate is responsible for most of the activity of vitamin A (see retinoate biosynthesis I).

Retinoid-Binding Proteins

Due to the insolubility of retinoids, they are bound within the cell (or plasma) to specialized binding proteins. The sequestration of retinoids inside high-affinity binding-proteins increases their solubility, protects them from unfettered metabolism, and facilitates their transportation within the body, while still allowing access to the enzymes that metabolize them (e.g. the formation of retinyl esters) [PMID 7683727, 9932510]. Several retinoid-binding proteins exist. The cellular-retinol binding proteins (encoded by RBP1 and RBP2) bind free retinol within the cell, and continue to bind it even after it has been oxidized to retinal. RBP2 is expressed only in the small intestine, where it is involved in binding the retinol freshly obtained from dietary input. RBP1 is the main retinoid-binding protein in other cells, and also serves an a sensor for retinol availability, modulating activity of several retinol-metabolizing enzymes. The interphotoreceptor retinoid-binding protein, encoded by RBP3, shuttles retinoids between the pigment epithelium and the visual pigments in the photoreceptor cells of the retina. The plasma retinol-binding protein (RBP4) delivers retinol form liver storage to the peripheral tissues. The retinaldehyde-binding protein 1 (RLBP1) binds different forms of retinal and is essential for the proper function of both rod and cone photoreceptors.

Initial Synthesis of all-trans-retinol

There are two dietary inputs of retinoids. Ingested retinyl-esters are broken in the intestine into all-trans-retinol, which is immediately bound to a cellular-retinol-binding protein. Ingested carotenoids are processed by β,β-carotene 15,15'-monooxygenase into all-trans-retinal, which is reduced to all-trans-retinol by several dehydrogenases and processed in the same way.

Storage

After binding to a cellular-retinol-binding protein, all-trans-retinol is esterified by lecithin retinol acyltransferase (LRAT) with long chain fatty acids, primarily palmitate, to form retinyl esters that are incorporated into the hydrophobic core of chylomicrons (large lipoprotein particles that transport dietary lipids from the intestines to other locations in the body). The chylomicrons are secreted into the lymph and ultimately enter the blood via the thoracic and other lymphatic ducts. Chylomicron remnants are taken up by the liver and the retinyl esters are stored. When needed, these esters are hydrolyzed to regenerate the retinol.

Regeneration

When the concentration of retinoids falls, the retinyl esters in the liver are hydrolyzed by neutral and acid retinyl ester hydrolases, such as liver carboxylesterase 1 monomer (CES1), releasing all-trans-retinol [PMID 15767260]. The retinol is transferred to the endoplasmic reticulum (ER), where it binds to plasma retinol-binding protein (RBP4) and is secreted into the circulation as an all-trans-retinol-(plasma-retinol-binding-protein) complex.

Utilization

All-trans-retinol is utilized mostly for production of 11-cis-retinal and all-trans-retinoate. These processes are described in the visual cycle I (vertebrates) and retinoate biosynthesis I pathways.
